# PyrR regulon

Organism: Clostridium difficile 630
Source: RegPrecise 3
Regulator type: RNA regulatory element
Size: 9 genes in 2 operons
Method: comparative genomics reconstruction; positions are relative to the first gene's start codon

Regulated operons:
Operon pyrF-carA-carB-carA-carB
  Element: AAATTCCTTAAAGTA... at -261 (score 32.6); AAAGTCTTTTAAACT... at -146 (score 52)
  pyrF (CD3592): Orotidine 5'-phosphate decarboxylase (EC 4.1.1.23)
  carA (CD3591): Carbamoyl-phosphate synthase small chain (EC 6.3.5.5)
  carB (CD3590): Carbamoyl-phosphate synthase large chain (EC 6.3.5.5)
  carA (CD3589): Carbamoyl-phosphate synthase small chain (EC 6.3.5.5)
  carB (CD3588): Carbamoyl-phosphate synthase large chain (EC 6.3.5.5)
Operon pyrB-pyrK-pyrD-pyrE
  Element: ATACTTTTAATTTTA... at -46 (score 27.8)
  pyrB (CD0184): Aspartate carbamoyltransferase (EC 2.1.3.2)
  pyrK (CD0185): Dihydroorotate dehydrogenase electron transfer subunit (EC 1.3.3.1)
  pyrD (CD0186): Dihydroorotate dehydrogenase, catalytic subunit (EC 1.3.3.1)
  pyrE (CD0187): Orotate phosphoribosyltransferase (EC 2.4.2.10)

Biological process: Pyrimidine metabolism
Effector: PyrR
Regulator family: RF00515
Regulog: PyrR - Clostridiaceae
